PLG: pathway-derived functional interactions
Reactome functional interaction network. Organism: Homo sapiens.

PLG acts on [activation, catalysis, same reaction] MMP3.
PLG acts on [activation, catalysis] MMP13.
PLG acts on [activation] BDNF, MMP12, MMP9, NGF, SDC4, TGFB1, UBE2D1.
PLG acts on [catalysis] CDH1, HSPG2, IGF1, IGF2, IGFALS, IGFBP3, LAMA3, LAMB3, LAMC2, MMP1, MMP10, MMP8, PDGFC, PDGFD.
PLG acts on and is acted on by [activation, catalysis, same complex, shared input] PLAU.
PLG acts on and is acted on by [activation, catalysis] PLAUR.
PLG acts on and is acted on by [catalysis, same complex, shared input] PLAT.
PLG is acted on by [activation, same complex, shared input] ITGAM, ITGB2.
PLG is acted on by [activation] ANGPT1, ANXA2, S100A10, TEK.
PLG is acted on by [catalysis, same complex, shared input] SERPINF2.
PLG is acted on by [expression control] HNF4A.
PLG is functionally linked, without direction, to [same complex, shared input] HRG.
PLG is functionally linked, without direction, to [same reaction] FURIN, MMP7.
PLG is functionally linked, without direction, to [shared input] FGA, FGB, FGG.